B series fagopyritols biosynthesis

Organisms with evidence: Glycine max, Beta vulgaris, Fagopyrum esculentum, Lupinus albus, Lupinus luteus, Simmondsia chinensis
Source: PlantCyc 17.0

Steps:
1. UDP-α-D-galactose + 1D-chiro-inositol => H+ + fagopyritol B1 + UDP (EC 2.4.1; RXN-8435)
   enzyme: fagopyritol synthase [Fagopyrum esculentum], encoded by GolS-2; activated by Mn2+. Note: A gene encoding for a protein with fagopyritol synthase activity was isolated from a cDNA library of buckwheat developing seeds harvested 20­25 days after pollination. The cloning of the gene was based on sequence similarities to galactinol synthases. Unlike the gene product of the other fagopyritol synthase gene isolated through this procedure (GolS-1), the enzyme was shown to catalyze the formation of both fagopyritol B1 and fagopyritol A1 in the presence of UDP-α-D-galactose (galactosyl donor) and 1D-chiro-inositol (galactosyl acceptor). The enzyme was also shown to be able to catalyze the formation of galactinol when myo-inositol was used as galactosyl acceptor. The enzyme requires 5 mM MnCl2 for optimum activity and was inactive in its absence. 1D-chiro-inositol and scyllo-inositol were also able to act as galactosyl acceptors although the nature of the product form was not assessed (only one was formed). No activity was detected in the presence of O-methylinositols as galactosyl acceptors and UDP-galactose as galactosyl donor. Moreover, the enzyme did not form stachyose or any higher order fagopyritols (A2, B2 etc).
   enzyme: fagopyritol synthase [Fagopyrum esculentum], encoded by GolS-1; activated by Mn2+. Note: A gene encoding for a protein with fagopyritol synthase activity was isolated from a cDNA library of buckwheat developing seeds harvested 20­25 days after pollination. The cloning of the gene was based on sequence similarities to galactinol synthases. The enzyme was shown to catalyze the formation of fagopyritol B1 in the presence of UDP-α-D-galactose (galactosyl donor) and 1D-chiro-inositol (galactosyl acceptor). The enzyme was also shown to be able to catalyze the formation of galactinol when myo-inositol was used as galactosyl acceptor. The enzyme requires 5 mM MnCl2 for optimum activity and was inactive in its absence. 1D-chiro-inositol and scyllo-inositol were also able to act as galactosyl acceptors although the nature of the product form was not assessed (only one was formed). No activity was detected in the presence of O-methylinositols as galactosyl acceptors and UDP-galactose as galactosyl donor. Moreover, the enzyme did not form raffinose, stachyose or any other fagopyritols.
   enzyme: fagopyranosyl synthase [Glycine max], encoded by GolS. Note: An enzyme with galactinol synthase (GS) activity was cloned from Glycine max and recombinantly expressed in Escherichia coli. The enzyme was shown to catalyze the transfer of the galactosyl moiety of UDP-D-galactose to myo-inositol, leading to the formation of galactinol. The enzyme was also shown to catalyze the formation of fagopyritol B1 when 1D-chiro-inositol was used as galactosyl acceptor molecule. galactinol could not be used as galactosyl donor. Moreover, in the presence of UDP-galactose, the enzyme could also use 1L-chiro-inositol and scyllo-inositol instead of myo-inositol, but failed to use epi-inositol and several O-methylated cyclitols (such as D-pinitol, D-ononitol, sequoyitol, etc).
2. fagopyritol B1 + a D-galactoside => fagopyritol B2 (RXN-8436)
   no enzyme is linked to this step in the database
3. fagopyritol B2 + a D-galactoside => fagopyritol B3 (RXN-8437)
   no enzyme is linked to this step in the database

Genes (3): GolS-2, GolS-1, GolS

Identifier: PWY-5379
Pathway class: Cyclitol Degradation; Sugar Derivative Biosynthesis
Linked pathways: 1D-chiro-inositol -> A series fagopyritols biosynthesis
Expected taxonomic range: Fabaceae; Caryophyllales
References: PMID 11093720, 9599801, 11284502, 15337459

Summary:
General Information: Fagopyritols are galactosyl cyclitols found primarily in seeds of buckwheat (Fagopyrum esculentum). Whereas maturing embryos of many plant seeds accumulate raffinose, stachyose and verbascose (in addition to sucrose) as the predominant soluble sugars, maturing embryos of buckwheat seeds accumulate fagopyritols. These compounds are grouped into two main series: A and B, which differ from the positioning of the O-α-D-galactopyranosyl linkage to 1D-chiro-inositol [(1->3) for A series, (1->2) for B series]. The first fagopyritol of the B series is termed fagopyritol B1. The subsequent di- and tri-galactopyranosyl-fagopyritols (B2 and B3) result from the addition of galactosyl units linked in (1->6)-O-α-D-galactopyranosyl to fagopyritol B1. Fagopyritols of the B series have been detected in several species: lupins, soybean, chickpea, sugar beet and jojoba. Fagopyritols have attracted attention as they are structurally similar to a galactosamine derivative of D-chiro-inositol, a putative insulin mediator, and may be useful in the treatment of non-insulin-dependent diabetes mellitus and polycystic ovary syndrome (for references, see the introduction of [PMID 11093720]). Key Notes on the enzymes: Crude extracts from immature embryos harvested 20 days after pollination or from buckwheat bran prepared from mature dry seeds did not show any fagopyritol synthase activity using galactinol as galactosyl donor. The same experiments was successful in producing fagopyritol B1 using UDP-galactose instead of galactinol, suggesting that fagopyritol synthases might be homologous to galactinol synthases (GolS). Using conserved oligonucleotide sequences of GolS, two fagopyritol synthases genes (GolS-1 and GolS-2) were identified from cDNA libraries of buckwheat developing seeds harvested 20­25 days after pollination. The enzymes catalyze the formation of fagopyritol A1 and B1 but not the subsequent compounds in the series. To date, no enzymes have been identified that can catalyze the formation of fagopyritols A2, B2, A3 or B3. The enzyme(s) responsible for the linkage of additional galactosyl units has(have) not yet been identified.
